Serine/threonine-protein kinase mTOR (MTOR, UniProt P42345)

Organism: Homo sapiens
EC: 2.7.11.1

Function
Kinase subunit of both mTORC1 and mTORC2, which regulate cell growth and survival in response to nutrient and hormonal signals. mTORC1 is activated in response to growth factors or amino-acids. Amino-acid-signaling to mTORC1 is mediated by Rag GTPases, which cause amino-acid-induced relocalization of mTOR within the endomembrane system. Growth factor-stimulated mTORC1 activation involves AKT1-mediated phosphorylation of TSC1-TSC2, which leads to the activation of the RHEB GTPase that potently activates the protein kinase activity of mTORC1. Activated mTORC1 up-regulates protein synthesis by phosphorylating key regulators of mRNA translation and ribosome synthesis. mTORC1 phosphorylates EIF4EBP1 and releases it from inhibiting the elongation initiation factor 4E (eiF4E). mTORC1 phosphorylates and activates S6K1 at 'Thr-421', which then promotes protein synthesis by phosphorylating PDCD4 and targeting it for degradation. mTORC2 is also activated by growth factors, but seems to be nutrient- insensitive. mTORC2 seems to function upstream of Rho GTPases to regulate the actin cytoskeleton, probably by activating one or more Rho-type guanine nucleotide exchange factors. mTORC2 promotes the serum-induced formation of stress-fibers or F-actin. mTORC2 plays a critical role in AKT1 'Ser-473' phosphorylation, which may facilitate the phosphorylation of the activation loop of AKT1 on 'Thr-308' by PDK1 which is a prerequisite for full activation. mTORC2 regulates the phosphorylation of SGK1 at 'Ser-422'. mTORC2 also modulates the phosphorylation of PRKCA on 'Ser-657'

Reactions catalysed
Eukaryotic translation initiation factor 4E-binding protein => Eukaryotic translation initiation factor 4E-binding protein with Phosphorylation

Reactions it takes part in
Akt complex => Serine/threonine-protein kinase mTOR
Serine/threonine-protein kinase mTOR => Cell cycle + Cell survival
RHEB+GTP => Serine/threonine-protein kinase mTOR
Serine/threonine-protein kinase mTOR => Ribosomal protein S6 kinase beta-1
Nutrients => Serine/threonine-protein kinase mTOR
[Peptidyl-prolyl cis-trans isomerase FKBP1A:Rapamycin] => Serine/threonine-protein kinase mTOR
CCI-779 => Serine/threonine-protein kinase mTOR
Serine/threonine-protein kinase mTOR => PPP2CA

Regulation
Akt activates (+) Serine/threonine-protein kinase mTOR
Serine/threonine-protein kinase mTOR activates (+) 70 kDa ribosomal protein S6 kinase
Serine/threonine-protein kinase mTOR activates (+) Signal transducer and activator of transcription 3